Pathway figure: Heme biosynthesis pathway (in red) connects with glucose (in green) and glutamine (in blue) metabolic pathways
Paper: Aminolevulinic Acid-Based Tumor Detection and Therapy: Molecular Mechanisms and Strategies for Enhancement. Xue Yang, et al. Int J Mol Sci. 2015 Oct;16(10):25865-25880. PMC4632830, F1
Text mining of the figure suggests these Homo sapiens genes: UROS, UROD, FECH, CPOX

Caption: Heme biosynthesis pathway (in red) connects with glucose (in green) and glutamine (in blue) metabolic pathways. Porphyrin synthesis converges with energy metabolism through TCA (tricarboxylic acid) cycle. Enhanced glycolysis and glutaminolysis in tumor cells may activate heme biosynthetic pathway to ensure energy production and avoid the accumulation of TCA metabolites.
